lebeda1 (SBML model, repository ICB-DCM/solverstudy)

Compartments: endosome (size 1) GO:0031904; extracellular (size 1) GO:0005615; neuroplasm (size 1) GO:0005829, GO:0043679

Species
- tot_free_BoNT/A [extracellular]: symbol BoNT; initial 0; fixed; KEGG C07946
- bound_BoNT/A [extracellular]: symbol bound; initial 0; KEGG C07946
- bulk_BoNT/A [extracellular]: symbol bulk; initial 1; KEGG C07946
- free_BoNT/A [extracellular]: symbol free; initial 0; KEGG C07946
- lytic_BoNT/A [neuroplasm]: symbol lytic; initial 0; KEGG C07946
- transloc_BoNT/A [endosome]: symbol translocate; initial 0; KEGG C07946

Reactions
1. binding: free_BoNT/A [extracellular] => bound_BoNT/A [extracellular]
   rate = kB * free * extracellular
   with kB = 0.058
   Reactome REACT_11084.1
2. bulk_movement: bulk_BoNT/A [extracellular] => free_BoNT/A [extracellular]
   rate = kS * bulk * extracellular
   with kS = 0.00015
   GO:0006858
3. endocytosis: bound_BoNT/A [extracellular] => transloc_BoNT/A [endosome]
   rate = kT * bound * extracellular
   with kT = 0.141
   Reactome REACT_11086.1
4. translocation: transloc_BoNT/A [endosome] => lytic_BoNT/A [neuroplasm]
   rate = kL * translocate * endosome
   with kL = 0.013
   Reactome REACT_11085.1

Rules and equations
- BoNT = bulk + free
- tension = 1 - lytic